Hddc2 (MGI:MGI:1916942)
Organism: Mus musculus
Type: Gene Ontology causal activity model

Other statements:
- Hddc2 (located in mitochondrion) [high throughput direct assay: PMID 18614015]